Squalene Synthase Inhibitor Lapaquistat Acetate: Could Anything Be Better Than Statins?
Squalene Synthase Inhibitor Lapaquistat Acetate: Could Anything Be Better Than Statins?. James K. Liao. Circulation. ;123(18):1925-1928. PMC3807098, F1

Diagram of cholesterol biosynthesis pathway showing the chemical structure of some of the intermediates. Inhibition of 3-hydroxy 3-methylglutaryl coenzyme A (HMG-CoA) reductase by statins and inhibition of squalene synthase by lapaquistat are shown. Isoprenoids (isopentenyl-PP, gernayl-PP, farnesyl-PP, and geranylgeranyl-PP) are important modulators of various signaling pathways involving Rho GTPases (RhoA, Rac1, and Cdc42). Note that squalene synthase is the first committed step towards cholesterol biosynthesis, which would not deplete cellular levels of isoprenoids. PP: pyrophosphate; eNOS: endothelial nitric oxide synthase; t-PA: tissue-type plasminogen activator; ET-1: endothelin-1; PAI-1: plasminogen activator inhibitor-1.

Candidate Homo sapiens genes, from OCR of the figure and alias matching: MT-TA, RHOA, RAC1, CDC42
